RPF1: innate immunity interactions
Curated in InnateDB. Organism: Homo sapiens.

- ZC3H3 interacts with RPF1 (physical association). anti bait coimmunoprecipitation, epithelial cell, embryonic kidney cell line, PMID 26186194